Pathway figure: PI3K-Akt pathway activity
Paper: Exploring major signaling cascades in melanomagenesis: a rationale route for targetted skin cancer therapy. Paola M. Dantonio, et al. Biosci Rep. 2018 Oct 31;38(5):BSR20180511. PMC6167501, F2
Possible Homo sapiens genes, matched automatically to the figure's text: PDPK1, PTEN, MDM2, FOXO1, BAD, MTOR

Caption: Under basal conditions, ligand binding to the RTK promotes receptor phosphorylation and activation. Activated RTK recruits the PI3K to the plasma membrane. Class IA PI3Ks are represented and may also be activated by GPCR and the small G protein Ras. These PI3Ks consist of a regulatory subunit (p85) and a catalytic subunit (p110). The activated p110 portion converts PIP2 into PIP3 at the membrane. PIP3 are docking sites for the serine-threonine protein kinase Akt, a crucial node in this pathway. Akt is phosphorylated and activated by putative PDPK1. p-Akt may elicit a wide range of downstream signaling targets that regulate cell cycle, apoptosis, DNA repair, glucose metabolism, growth and translation. PTEN dephosphorylates PIP3 back to PIP2 and therefore is the main negative regulator of the pathway, inhibiting Akt activation. Abbreviation: PDPK1, 3-phosphoinositide-dependent protein kinase 1.
